MNXR169549: reaction in the MetaNetX namespace

Reaction: leukotriene C4 (MNXM1371560) + H2O (WATER) = glycine (MNXM29) + leukotriene F4 (MNXM738698)
Mass and charge balanced.
Compounds:
- leukotriene C4 (MNXM1371560; chebi:57973), C30H45N3O9S, charge -2, SMILES CCCCC/C=C\C/C=C\C=C\C=C\[C@@H](SC[C@H](NC(=O)CC[C@H]([NH3+])C(=O)[O-])C(=O)NCC(=O)[O-])[C@@H](O)CCCC(=O)[O-]
- H2O (WATER; mnx:WATER), H2O, charge 0, SMILES [H]O[H]
- glycine (MNXM29; chebi:57305), C2H5NO2, charge 0, SMILES [NH3+]CC(=O)[O-]
- leukotriene F4 (MNXM738698; chebi:133618), C28H42N2O8S, charge -2, SMILES CCCCC/C=C\C/C=C\C=C\C=C\[C@@H](SC[C@H](NC(=O)CC[C@H]([NH3+])C(=O)[O-])C(=O)[O-])[C@@H](O)CCCC(=O)[O-]

The same reaction in each source database:
- Rhea 50740: leukotriene C4 + H2O = leukotriene F4 + glycine
- VMH LTC4CP: Water + leukotriene C4(2-) => Glycine + leukotriene F4
